# CLH2 (Chlorophyllase-2, Q9M7I7), Arabidopsis thaliana

Lipid metabolism enzyme curated in SwissLipids (SLP:000001499). Curated reactions: 1.

1. H2O + chlorophyll a => H+ + phytol + chlorophyllide a (RHEA:38012)